# STM1555 - Enterobacteriales

Organism: Enterobacteriales
Source: RegPrecise 3
Regulator type: Transcription factor
Regulation mode: repressor
Genomes: Salmonella typhimurium LT2 (2 genes); Photorhabdus luminescens subsp. laumondii TTO1 (3 genes); Serratia proteamaculans 568 (2 genes)
Most common sites: TCATGTAATCGGTTACATGG, TCATGAAACCGGTTACATGA, TTATGAAACCAATTACATGA, TCATGAAACCGATTACATGG

Regulated gene orthologs, most conserved first:
- nhaX (Predicted sugar transporter, Na+/H+ antiporter family): 3 of 3 genomes (STM1556, plu3732, Spro_3617)
- malY (beta-cystathionase; Maltose regulon modulator): 3 of 3 genomes (STM1557, plu3731, Spro_3618)
- STM1555 (Transcriptional regulator, LacI family): 1 of 3 genomes (plu3734)

Biological process: Sugar utilization
Regulator family: LacI
